C1y-C5x:*-*:C8y+C8y+O1a-C8y+C8y+O5x
KEGG reaction class RC00273 (atom-type changes at the reaction centre, the different atoms and the matched atoms)

Substrate-product pairs:
* Fluoren-9-ol / Fluoren-9-one

Reactions:
* Fluoren-9-ol + NAD+ <=> Fluoren-9-one + NADH + H+ (R05349)
* Fluoren-9-ol + NADP+ <=> Fluoren-9-one + NADPH + H+ (R05350)

Pathways:
* Polycyclic aromatic hydrocarbon degradation (rn00624)
* Metabolic pathways (rn01100)
* Microbial metabolism in diverse environments (rn01120)

Orthologs:
* 1,1a-dihydroxy-1-hydro-9-fluorenone dehydrogenase (K14601)
